hsa-miR-6509-5p
Mus musculus, miRTarBase

Content: experimentally tested microRNA to target interactions; genes are those of the organism named

Weak evidence from HITS-CLIP聽, PMID 24038734 (1):
Igfbp4
